Organism: Homo sapiens
Source: DisGeNet, disease

Members (16):
1. ALX4, BBS9, BMP2, EFNB1, ERF, EZH2, FGFR1, FGFR2, FREM1, IFT122, NELL1, SMAD6, TCF12, TWIST1, WDR35, ZIC1

Category: Metopic synostosis